Reaction: hydrogencarbonate [side 1] + leukotriene A4 [side 2] + glutathione [side 1] = hydrogencarbonate [side 2] + leukotriene A4 [side 1] + glutathione [side 2]
Mass and charge balanced. Transport between compartments.
Compounds:
- hydrogencarbonate (MNXM1094693; chebi:17544), CHO3, charge -1, SMILES [H]OC(=O)[O-]
- leukotriene A4 (MNXM1371766; chebi:57463), C20H29O3, charge -1, SMILES CCCCC/C=C\C/C=C\C=C\C=C\[C@@H]1O[C@H]1CCCC(=O)[O-]
- glutathione (MNXM490899; chebi:57925), C10H16N3O6S, charge -1, SMILES [NH3+][C@@H](CCC(=O)N[C@@H](CS)C(=O)NCC(=O)[O-])C(=O)[O-]

The same reaction in each source database:
- BiGG: Reduced glutathione [extracellular] + Bicarbonate [extracellular] + Leukotriene A4 cytosol [cytosol] = Reduced glutathione [cytosol] + Bicarbonate [cytosol] + Leukotriene A4 cytosol [extracellular]
- VMH: Bicarbonate [cytosol] + Reduced glutathione [cytosol] + leukotriene A4(1-) [extracellular] => Bicarbonate [extracellular] + leukotriene A4(1-) [cytosol] + Reduced glutathione [extracellular]

Names: Resistance-Nodulation-Cell Division (RND)
EC numbers: 2.A.60.1.2
Source identifiers: BiGG r2316, VMH r2316
MetaNetX MNXR106213
